Reaction: 2-Oxoglutarate + 4-Aminobutanoate <-> L-Glutamate + Succinate semialdehyde (SABIO-RK)

Escherichia coli: 4-aminobutyrate transaminase (EC 2.6.1.19), gabT (P22256), puuE (P50457). Source: Kinetic and crystallographic analysis of active site mutants of Escherichia coli gamma-aminobutyrate aminotransferase (PMID 15723541).
  - 4-Aminobutanoate + 2-Oxoglutarate => L-Glutamate + Succinate semialdehyde
  - 2-Oxoglutarate + 4-Aminobutanoate => Succinate semialdehyde + L-Glutamate
  - 4-Aminobutanoate + 2-Oxoglutarate => Succinate semialdehyde + L-Glutamate
  - 2-Oxoglutarate + 4-Aminobutanoate => Succinate semialdehyde + L-Glutamate; inhibited by Maleate; rate law Ping Pong Bi Bi with competitive inhibition; pH 7.8, 25 °C; concentration(4-Aminobutanoate) 0.01 M, concentration(2-Oxoglutarate) 0.002 M, Km(4-Aminobutanoate) 0.0058 ± 0.0004 M, kcat 47.4 ± 1 s^-1, Km(2-Oxoglutarate) 0.00107 ± 5e-05 M, concentration(unknown compound) 3.2e-08 M, Ki(Maleate) 0.0039 ± 0.0001 M
  - 2-Oxoglutarate + 4-Aminobutanoate => Succinate semialdehyde + L-Glutamate; inhibited by Glutarate; rate law Ping Pong Bi Bi with competitive inhibition; pH 7.8, 25 °C; Ki(Glutarate) 0.019 ± 0.003 M, Km(2-Oxoglutarate) 0.00107 ± 5e-05 M, Km(4-Aminobutanoate) 0.0058 ± 0.0004 M, concentration(unknown compound) 3.2e-08 M, kcat 47.4 ± 1 s^-1, concentration(4-Aminobutanoate) 0.01 M, concentration(2-Oxoglutarate) 0.002 M
  - 2-Oxoglutarate + 4-Aminobutanoate => L-Glutamate + Succinate semialdehyde; inhibited by Succinate
  - 2-Oxoglutarate + 4-Aminobutanoate => L-Glutamate + Succinate semialdehyde; inhibited by Maleate
  - 2-Oxoglutarate + 4-Aminobutanoate => L-Glutamate + Succinate semialdehyde; inhibited by Glutarate
  - 2-Oxoglutarate + 4-Aminobutanoate => Succinate semialdehyde + L-Glutamate; inhibited by Succinate
Escherichia coli: 4-aminobutyrate transaminase (EC 2.6.1.19), puuE (P50457), gabT (P22256). Source: Kinetic and crystallographic analysis of active site mutants of Escherichia coli gamma-aminobutyrate aminotransferase (PMID 15723541).
  - 4-Aminobutanoate + 2-Oxoglutarate => L-Glutamate + Succinate semialdehyde
  - 4-Aminobutanoate + 2-Oxoglutarate => Succinate semialdehyde + L-Glutamate
  - 2-Oxoglutarate + 4-Aminobutanoate => Succinate semialdehyde + L-Glutamate
  - 2-Oxoglutarate + 4-Aminobutanoate => L-Glutamate + Succinate semialdehyde; rate law Ping Pong Bi Bi with competitive substrate inhibition; pH 7.8, 25 °C; concentration(4-Aminobutanoate) 0.001 to 0.04 M, kcat 47.4 ± 1 s^-1, kcat/Km(4-Aminobutanoate) 8172 ± 590 M^-1 s^-1, Ki(2-Oxoglutarate) 0.0102 ± 0.0023 M, Km(2-Oxoglutarate) 0.00107 ± 5e-05 M, concentration(2-Oxoglutarate) 0.001 to 0.005 M, Km(4-Aminobutanoate) 0.0058 ± 0.0004 M, concentration(unknown compound) 3.2e-08 M
  - 4-Aminobutanoate + 2-Oxoglutarate => Succinate semialdehyde + L-Glutamate; inhibited by Succinate; rate law Ping Pong Bi Bi with competitive inhibition; pH 7.8, 25 °C; concentration(2-Oxoglutarate) 0.002 M, kcat 47.4 ± 1 s^-1, Km(4-Aminobutanoate) 0.0058 ± 0.0004 M, concentration(unknown compound) 3.2e-08 M, Ki(Succinate) 0.027 ± 0.001 M, concentration(4-Aminobutanoate) 0.01 M, Km(2-Oxoglutarate) 0.00107 ± 5e-05 M
  - 4-Aminobutanoate + 2-Oxoglutarate => Succinate semialdehyde + L-Glutamate; inhibited by Aminooxyacetate; rate law Ping Pong Bi Bi with competitive inhibition; pH 7.8, 25 °C; kcat 47.4 ± 1 s^-1, Ki(Aminooxyacetate) 6.2e-07 ± 1.2e-07 M, concentration(2-Oxoglutarate) 0.002 M, Km(4-Aminobutanoate) 0.0058 ± 0.0004 M, Km(2-Oxoglutarate) 0.00107 ± 5e-05 M, concentration(unknown compound) 3.2e-08 M, concentration(4-Aminobutanoate) 0.01 M
  - 2-Oxoglutarate + 4-Aminobutanoate => L-Glutamate + Succinate semialdehyde; inhibited by Aminooxyacetate
  - 2-Oxoglutarate + 4-Aminobutanoate => Succinate semialdehyde + L-Glutamate; inhibited by Maleate
  - 4-Aminobutanoate + 2-Oxoglutarate => Succinate semialdehyde + L-Glutamate; inhibited by Glutarate
Homo sapiens: 4-aminobutyrate transaminase (EC 2.6.1.19), ABAT (P80404). Source: Purification and partial characterisation of 4-aminobutyrate 2-ketoglutarate transaminase from human brain (PMID 4154214).
  - 2-Oxoglutarate + 4-Aminobutanoate => Succinate semialdehyde + L-Glutamate; tissue brain; rate law Michaelis-Menten; pH 8.6, 37 °C; Vmax 2.083e-05 mol s^-1 g^-1, Km(4-Aminobutanoate) 0.0004 M, concentration(2-Oxoglutarate) 0.0003 M, concentration(4-Aminobutanoate) 0 to 0.01 M
  - 4-Aminobutanoate + 2-Oxoglutarate => L-Glutamate + Succinate semialdehyde; tissue brain; rate law Michaelis-Menten; pH 8.6, 37 °C; Km(2-Oxoglutarate) 0.001 M, Vmax 6.667e-05 mol s^-1 g^-1, concentration(2-Oxoglutarate) 0 to 0.003 M, concentration(4-Aminobutanoate) 0.01 M
Mus musculus: 4-aminobutyrate transaminase (EC 2.6.1.19).
  - 2-Oxoglutarate + 4-Aminobutanoate => L-Glutamate + Succinate semialdehyde; pH 8, 37 °C; Km(4-Aminobutanoate) 0.0011 M, Km(2-Oxoglutarate) 0.00025 M, concentration(4-Aminobutanoate) 0.0001 to 0.004 M, concentration(2-Oxoglutarate) 4e-05 to 0.001 M
Rattus norvegicus: 4-aminobutyrate transaminase (EC 2.6.1.19), Abat (P50554). Source: Purification and partial characterisation of 4-aminobutyrate 2-ketoglutarate transaminase from human brain (PMID 4154214).
  - 4-Aminobutanoate + 2-Oxoglutarate => Succinate semialdehyde + L-Glutamate; tissue brain; rate law Michaelis-Menten; pH 8.6, 37 °C; concentration(4-Aminobutanoate) 0 to 0.01 M, concentration(2-Oxoglutarate) 0.0003 M, Km(4-Aminobutanoate) 0.0003 M
  - 2-Oxoglutarate + 4-Aminobutanoate => Succinate semialdehyde + L-Glutamate; tissue brain; rate law Michaelis-Menten; pH 8.6, 37 °C; concentration(2-Oxoglutarate) 0 to 0.003 M, concentration(4-Aminobutanoate) 0.01 M, Km(2-Oxoglutarate) 0.0012 M, Vmax 1.667e-07 mol s^-1 g^-1
Sus scrofa: 4-aminobutyrate transaminase (EC 2.6.1.19), ABAT (P80147). Source: Purification and properties of 4-aminobutyrate 2-ketoglutarate aminotransferase from pig liver (PMID 23842).
  - 4-Aminobutanoate + 2-Oxoglutarate => Succinate semialdehyde + L-Glutamate; tissue liver; rate law Michaelis-Menten; recombinant; pH 8, 37 °C; concentration(4-Aminobutanoate) 0.005 to 0.1 M, Vmax 5.55e-05 katal g^-1, concentration(2-Oxoglutarate) 0.004 M, Km(4-Aminobutanoate) 0.0011 M
  - 2-Oxoglutarate + 4-Aminobutanoate => L-Glutamate + Succinate semialdehyde; tissue liver; rate law Michaelis-Menten; recombinant; pH 8, 37 °C; Km(2-Oxoglutarate) 0.0007 M, concentration(2-Oxoglutarate) 0 to 0.004 M, Vmax 5.55e-05 katal g^-1, concentration(4-Aminobutanoate) 0.1 M
  - 4-Aminobutanoate + 2-Oxoglutarate => L-Glutamate + Succinate semialdehyde; tissue liver; rate law Ping Pong Bi Bi; recombinant; pH 8, 37 °C; Km(4-Aminobutanoate) 0.0011 M, Vmax 5.55e-05 katal g^-1, concentration(4-Aminobutanoate) 0 to 0.1 M, concentration(2-Oxoglutarate) 0 to 0.004 M, Km(2-Oxoglutarate) 0.0007 M